Curated chemical-gene interactions, Comparative Toxicogenomics Database
Organism: Mus musculus

Interactions in context:
- CLCN2 protein affects the susceptibility to the compound (PMID 18805957)
- CLCN2 protein binds to and results in increased activity of the compound (PMID 18805957)

Compound: Lubiprostone (MeSH D000068238)
